Pathway figure: Fibroblast growth factor-4 (FGF4) signal transduction pathway governs trophoblast proliferation and differentiation
Paper: Links between DNA Replication, Stem Cells and Cancer. Alex Vassilev, et al. Genes (Basel). 2017 Feb;8(2):45. PMC5333035, Figure 5
Text mining of the figure suggests these Homo sapiens genes: GMNN, FGF4, APC, AKT1, CDK1

Caption: The fibroblast growth factor-4 (FGF4) signal transduction pathway governs trophoblast proliferation and differentiation. FGF4 (and probably other mitogenic proteins as well) is essential for trophoblast proliferation. This mitogenic activity is likely mediated by E2f-dependent gene expression [,], and possibly directed at regulating the activity of the anaphase-promoting complex (APC) []. FGF4 deprivation results in down-regulation of Geminin activity to a level that maintains endocycles [], but that does not prevent down-regulation of Chk1 protein. The loss of Chk1 kinase activity results in the expression of two CDK-specific inhibitors, p57 and p21 []. The p57 protein prevents the onset of mitosis by selectively inhibiting Cdk1 activity, thereby triggering the first round of endoreplication [,]. This event activates the G1-phase APC•Cdh1 ubiquitin ligase, which targets Geminin, Cyclin B, and Cyclin A proteins for degradation, thereby allowing licensing of replication origins and the onset of S-phase without passing through mitosis [,]. Inhibition of Cdk1 triggers both endoreplication and trophoblast stem cell (TSC) differentiation. In the absence of p57, FGF4 deprivation produces multinucleated trophoblast giant cells (TGCs), revealing the existence of alternative mechanisms to trigger TSC differentiation []. Endocycles also require p57, which is expressed during G-phase and then suppressed during S-phase to allow sequential assembly and activation of pre-replication complexes []. Geminin maintains endocycles by preventing DNA re-replication. The p21/Cdkn1a protein localizes to the cytoplasm in TGCs where it prevents DNA damage induced apoptosis []. It might also maintain suppression of Chk1 by reducing Chk1 RNA levels [], as observed during FGF4 deprivation [].
